MNXR134118: beta-lactamase

Reaction: mezlocillin (MNXM157963) + H2O (WATER) = Substituted beta-amino acid (MNXM740674)
Not balanced or not checked.
Compounds:
- mezlocillin (MNXM157963; chebi:6919), C21H25N5O8S2, charge 0, SMILES CC1(C)S[C@@H]2[C@H](NC(=O)[C@H](NC(=O)N3CCN(S(C)(=O)=O)C3=O)C3=CC=CC=C3)C(=O)N2[C@H]1C(=O)O
- H2O (WATER; mnx:WATER), H2O, charge 0, SMILES [H]O[H]
- Substituted beta-amino acid (MNXM740674; sabiorkM:6865)
EC numbers: 3.5.2.6 (beta-lactamase)

The same reaction in each source database:
- SABIO-RK 9925: H2O + Mezlocillin sodium = Substituted beta-amino acid
